Carbonyl Cyanide p-Trifluoromethoxyphenylhydrazone
Oryctolagus cuniculus, Comparative Toxicogenomics Database, MeSH D002259

Effects on cell and tissue processes:
- Carbonyl Cyanide p-Trifluoromethoxyphenylhydrazone inhibits the reaction [Adenosine Triphosphate results in increased chloride transmembrane transport], in Kidney (PMID 2461097)
